FOXF2 (forkhead box F2)
Signalling relations curated in SPIKE. Organism: Homo sapiens.

- Interacts with: ABL1 [PMID 17474147]; MTTP [PMID 17474147]; TBP (IP) [PMID 16713569]; FYN [PMID 17474147]; SLK [PMID 17474147]